# SSH2
Organism: Homo sapiens
Modification: phosphorylation
Protein name: Protein phosphatase Slingshot homolog 2

Substrates and sites (the sources may list a subunit or partner of the modifying enzyme):
1. CFL1: Ser3 [SIGNOR; PMID 14531860]